Curated chemical-gene interactions, Comparative Toxicogenomics Database
Organism: Mus musculus

The compound results in increased expression of mRNA:
- G6pdx (PMID 19746226)
- Sp7 (PMID 17510056)

The compound results in increased activity of protein:
- G6pdx (PMID 19746226)

Interactions in context:
- Dehydroepiandrosterone inhibits the reaction [the compound results in increased activity of G6PD protein] (PMID 19746226)
- [the compound co-treated with GULO protein] affects the expression of and affects the localization of NFE2L1 protein (PMID 17510056)
- GULO affects the susceptibility to the compound (PMID 17510056)
- NFE2L1 protein affects the reaction [the compound results in increased expression of SP7 mRNA] (PMID 17510056)

Effects on cell and tissue processes:
- [beta-glycerophosphoric acid co-treated with the compound] results in increased positive regulation of osteoblast differentiation, in Bone Marrow, Mesenchymal Stem Cells (PMID 26824325)

Compound: ascorbate-2-phosphate (MeSH C011669)
